Pathway figure: Role of the major PD-associated genes in mitochondrial dysfunction
Paper: Mitochondrial quality control and neurological disease: an emerging           connection. Inês Pimenta de Castro, et al. Expert Rev Mol Med. 2010 Apr;12:e12. PMC2871738, F3
Possible Homo sapiens genes, matched automatically to the figure's text: PINK1, BAX, TRAP1, PARL

Caption: Role of the major PD-associated genes in mitochondrial dysfunction. Many genes associated with Parkinson disease (PD) implicate a role for mitochondria in the pathogenesis of the disease. The serine protease HTRA2–OMI is synthesised as an inactive precursor containing a mitochondrial-targeting sequence (MTS). In response to the activation of the MEKK3–p38 stress-kinase-signalling pathway, HTRA2/OMI is phosphorylated by p38 in a PINK1-dependent manner and imported into the intermembrane space (IMS), where it has been reported to bind to the Bcl-2-family-related protein Hax-1 (Ref. ). Despite the fact that this interaction is controversial (Ref. ), it has been suggested to promote the proteolytic processing of HTRA2/OMI by the mitochondrial protease PARL. Active HTRA2/OMI is thought to be involved in the degradation of misfolded proteins present in the IMS (Ref. ) and to prevent the oligomerisation of the activated form of BAX on the outer membrane (OM), thus avoiding apoptosis (Ref. ). Under oxidative stress conditions, PINK1 also interacts with the mitochondrial molecular chaperone TRAP1. Once phosphorylated, TRAP1 inhibits oxidative-stress-induced cytochrome c (Cyt C) release, prevents misfolding and promotes the correct assembly of mitochondrial proteins. DJ-1 is a cytosolic oxidative-stress-regulated chaperone, which redistributes from the cytosol to the mitochondria upon oxidation of specific cysteine residues. In the cytoplasm, DJ-1 prevents the aggregation and toxicity of α-synuclein (α-syn); in mitochondria, it has been suggested to protect respiratory complex I (cI) from oxidative-stress-mediated inactivation (Ref. ). Another protein involved in the mitochondrial stress response is Parkin, a cytosolic E3-ubiquitin ligase, which is selectively recruited to uncoupled or dysfunctional mitochondria, targeting them for autophagy (Ref. ). A model is illustrated whereby PINK1, acting upstream of Parkin, might regulate mitochondrial function by sensing mitochondrial damage, recruiting Parkin and inducing mitophagy. Abbreviations: ADP, adenosine diphosphate; ATP, adenosine-5′-triphosphate; cII, complex II; cIII, complex III; cIV, complex IV, cV, complex V; HAX-1, HCLS1-associated protein X-1; HTRA2, high-temperature requirement A2; IM, mitochondrial inner membrane; MEKK3, mitogen-activated protein kinase kinase kinase 3; PINK1, PTEN-induced putative kinase 1; PD, Parkinson disease; PDZ domain, post-synaptic density protein (PSD95), Drosophila discs large tumour suppressor (DlgA) and zonula occludens-1 protein (zo-1) domain; TRAP1, TNF-receptor associated protein; Δψm, mitochondrial membrane potential.
